MNXR205615: reaction in the MetaNetX namespace

Reaction: NADH + acetyl-CoA + 4-hydroxybenzoyl-CoA + H(+) = 4-coumaroyl-CoA + CoA + NAD(+) + H2O
Mass and charge balanced.

The same reaction in each source database:
- VMH 4HBZCOAFm: Water + Nicotinamide adenine dinucleotide + Coenzyme A + 4-coumaroyl-CoA(4-) => h + Nicotinamide adenine dinucleotide - reduced + 4-hydroxybenoyl-CoA + Acetyl-CoA
- VMH HMR_6785: Water + Nicotinamide adenine dinucleotide + Coenzyme A + 4-coumaroyl-CoA(4-) => h + Nicotinamide adenine dinucleotide - reduced + Acetyl-CoA + 4-hydroxybenoyl-CoA
